# Generalized epilepsy with febrile seizures plus
KEGG disease H02564
Category: Nervous system disease

Generalized epilepsy with febrile seizures plus (GEFSP) is a familial epilepsy syndrome with a spectrum of phenotypes. Mutations in the voltage-gated cation channel subunit genes and the GABA(A) receptor subunit genes have been identified in GEFSP.

Genes:
* (GEFSP1) SCN1B (sodium voltage-gated channel beta subunit 1)
* (GEFSP2) SCN1A (sodium voltage-gated channel alpha subunit 1)
* (GEFSP3) GABRG2 (gamma-aminobutyric acid type A receptor subunit gamma2)
* (GEFSP5) GABRD (gamma-aminobutyric acid type A receptor subunit delta)
* (GEFSP9) STX1B (syntaxin 1B)
* (GEFSP10) HCN1 (hyperpolarization activated cyclic nucleotide gated potassium channel 1)
* (GEFSP11) HCN2 (hyperpolarization activated cyclic nucleotide gated potassium and sodium channel 2)

Pathways:
* GABAergic synapse (hsa04727)
* GnRH secretion (hsa04929)
* Synaptic vesicle cycle (hsa04721)

Parent group:
* Febrile seizures

Classification:
* Human diseases > Nervous system diseases > Epilepsy
* Human diseases in ICD-11 classification > 08 Diseases of the nervous system > Epilepsy or seizures > 8A61  Genetic or presumed genetic syndromes primarily expressed as epilepsy

Cross-references:
* ICD-11: 8A61.2Y
* ICD-10: G40.3
* MeSH: C565808
* OMIM: 604233 604403 607681 613060 616172 618482 602477

References:
* Piro RM et al. Evaluation of candidate genes from orphan FEB and GEFS+ loci by analysis of human brain gene expression atlases. PLoS One 6:e23149 (2011) doi:10.1371/journal.pone.0023149
* Bonanni P et al. Generalized epilepsy with febrile seizures plus (GEFS+): clinical spectrum in seven Italian families unrelated to SCN1A, SCN1B, and GABRG2 gene mutations. Epilepsia 45:149-58 (2004) PMID:14738422 [SCN1A, SCN1B, GABRG2]
* Dibbens LM et al. GABRD encoding a protein for extra- or peri-synaptic GABAA receptors is a susceptibility locus for generalized epilepsies. Hum Mol Genet 13:1315-9 (2004) PMID:15115768 [GABRD]
* Schubert J et al. Mutations in STX1B, encoding a presynaptic protein, cause fever-associated epilepsy syndromes. Nat Genet 46:1327-32 (2014) PMID:25362483 [STX1B]
* Marini C et al. HCN1 mutation spectrum: from neonatal epileptic encephalopathy to benign generalized epilepsy and beyond. Brain 141:3160-3178 (2018) PMID:30351409 [HCN1]
* DiFrancesco JC et al. Recessive loss-of-function mutation in the pacemaker HCN2 channel causing increased neuronal excitability in a patient with idiopathic generalized epilepsy. J Neurosci 31:17327-37 (2011) PMID:22131395 [HCN2]
